Regulator: GABA-A (a6-b3-d) receptor
Type: complex
Organism: Homo sapiens
Identifier: SIGNOR-C329
Members: GABRD, GABRB3, GABRA6

Targets:
1. GABA-A (a6-b3-d) receptor (complex) down-regulates CRHR1 (indirect). PMID 33536967
2. GABA-A (a6-b3-d) receptor (complex) down-regulates CRHR2 (indirect). PMID 33536967
3. GABA-A (a6-b3-d) receptor (complex) down-regulates Excitatory_synaptic_transmission (phenotype) (indirect). PMID 18790874
4. GABA-A (a6-b3-d) receptor (complex) up-regulates the quantity of chloride (small molecule) by relocalization. PMID 18790874